Organism: Homo sapiens

Steps in order:

Step 1. Acetylsalicylic acid dissolves
Aspirin (acetylsalicylic acid) is classified as "highly soluble", meaning that the highest therapeutically used single dose (1000 mg) dissolves in 250 ml of water to its ionized form acetylsalicylate (ASA-). ASA- in solution has an increased rate of uptake versus aspirin in tablet form and poses fewer risks to the stomach (Leonards, 1963; Dressman et al, 2012).
Inputs: H2O + ASA
Outputs: H2O + ASA- + H+
Compartment: extracellular region
Where:
  ASA = aspirin [Guide to Pharmacology:4139]
  ASA- = acetylsalicylate
References, PMID: 13929721, 22674043
Next: step 2, step 3

Step 2. SLCO2B1-1 transports ASA- from extracellular region to cytosol of GI cells
Higher uptake of dissolved acetylsalicylate (ASA-) versus neutral acid shows there are transmembrane transport processes specific to ASA- or similar ions (Leonards, 1963). For salicylate, experiments with monolayers of Caco-2 cells have shown a mixture of pH-dependent passive and active influx, and one of the participating transport proteins is SLCO2B1 (formerly OATP-B). SLCO2B1 isoform 1 is the form expressed in the small intestine (Neuhoff et al, 2005; Koljonen et al, 2008). Based on this observation, it is likely that SLCO2B1 also transports ASA-.
Inputs: ASA- [extracellular region]
Outputs: ASA- (GI cell) [cytosol]
Enzyme or catalyst: SLCO2B1-1 [plasma membrane], secondary active transmembrane transporter activity
Where:
  ASA- (GI cell) = acetylsalicylate
References, PMID: 13929721, 18582575, 15911216
Next: step 7, step 6, step 4
Leads on, in another pathway, to: ASA- acetylates PTGS1; ASA- acetylates PTGS2

Step 3. MCTs mediate proton-coupled transport of monocarboxylates and ketone bodies
Four members of the SLC16A gene family encode classical monocarboxylate transporters, MCT1-4. They all function as proton-dependent transporters of monocarboxylic acids such as lactate and pyruvate and ketone bodies such as acetacetate and beta-hydroxybutyrate. These processes are crucial in the regulation of energy metabolism and acid-base homeostasis.
SLC16A1 encodes MCT1, a ubiquitiously expressed protein (Garcia et al. 1994). Defects in SLC16A1 are the cause of symptomatic deficiency in lactate transport (SDLT), resulting in an acidic intracellular environment and muscle degeneration (Merezhinskaya et al. 2000). Activating promotor mutations in SLC16A1 are associated with exercise-induced hyperinsulinism (EIHI), a dominantly inherited hypoglycemic disorder characterized by inappropriate insulin secretion during anaerobic exercise or on pyruvate load (Otonkoski et al. 2000). MCT1 requires the binding of a single transmembrane glycoprotein (basigin, BSG) for activity (Neuhoff et al, 2005; Halestrap 2013).
Higher uptake of dissolved acetylsalicylate (ASA-) versus neutral acid shows there are transmembrane transport processes specific to ASA- or similar ions (Leonards, 1963). For salicylate, experiments with monolayers of Caco-2 cells have shown a mixture of pH-dependent passive and active influx, and one of the participating transport proteins is SLC16A1 (MCT1) (Koljonen et al, 2008). Based on this observation, it is likely that SLC16A1 also transports ASA-.
Inputs: MCT substrates [extracellular region] + H+ [extracellular region]
Outputs: MCT substrates [cytosol] + H+ [cytosol]
Enzyme or catalyst: SLC16A1:BSG [plasma membrane], monocarboxylic acid transmembrane transporter activity
Where:
  MCT substrates = any of LACT, ACA, bHBA, Pyruvate, ASA-, ST
  LACT = (S)-lactic acid
  ACA = acetoacetic acid
  bHBA = 3-hydroxybutyrate
  ST = salicylate
  SLC16A1:BSG = complex of BSG, SLC16A1
References, PMID: 13929721, 10590411, 8124722, 17701893, 24265240, 18582575, 15911216
Follows, from another pathway: SLC22A12 exchanges extracellular urate for cytosolic LACT
Next: step 10, step 7, step 6, step 4
Leads on, in another pathway, to: SLC22A12 exchanges extracellular urate for cytosolic LACT; ASA- acetylates PTGS1; ASA- acetylates PTGS2

Step 4. ASA- diffuses into the ER lumen
Acetylsalicylate (ASA-) diffuses into the ER lumen of GI cells. While several reactions and processes are compartmentalized in the ER lumen most small molecules can diffuse through the ER membrane (Csala et al, 2006).
Inputs: ASA- (GI cell) [cytosol]
Outputs: ASA- (GI cell) [endoplasmic reticulum lumen]
References, PMID: 16580671
Next: step 5

Step 5. CES2 hydrolyzes ASA-
CES2 hydrolyzes acetylsalicylate (ASA-) in GI cells. Although ASA- is also hydrolyzed to salicylate (ST) without enzymatic assistance, this process is rather slow (Rowland et al, 1972; Dressman et al, 2012). In gastrointestinal mucosa cells the predominant esterase is carboxylesterase 2 (CES2) (Imai et al, 2006), and in liver it has weak activity. In liver the main aspirin esterase is CES1 (Inoue et al, 1980; Imai et al, 2006). Both enzymes hydrolyze ASA-, producing acetate and ST (Tang et al, 2006; Imai, 2006; Lian et al, 2017).
Inputs: H2O + ASA- (GI cell)
Outputs: ST (GI cell) + acetate + H+
Compartment: endoplasmic reticulum lumen
Enzyme or catalyst: CES2, carboxylesterase activity (EC 3.1.1.1)
Where:
  ST (GI cell) = salicylate
References, PMID: 7206363, 16837570, 16943252, 16858120, 5013373, 28677105, 22674043
Next: step 6

Step 6. Salicylate diffuses out of the ER lumen
Salicylate (ST) diffuses out of the ER lumen of GI cells. While several reactions and processes are compartmentalized in the ER lumen most small molecules can diffuse through the ER membrane (Csala et al, 2006).
Inputs: ST (GI cell) [endoplasmic reticulum lumen]
Outputs: ST (GI cell) [cytosol]
References, PMID: 16580671
Next: step 10, step 7

Step 7. Acetylsalicylate localizes to extracellular space
It is not known how acetylsalicylate (ASA-) localizes out of gastrointestinal cells. In particular, the ABCB1 efflux pump does not transport ASA- (Singh et al, 2020).
Inputs: ASA- (GI cell) [cytosol]
Outputs: ASA- [extracellular region]
References, PMID: 32302241
Next: step 11, step 9, step 8

Step 8. BCHE hydrolyzes ASA-
Acetylsalicylate (ASA-) is hydrolyzed by two plasma esterases. About 80% of aspirin esterase activity in the blood is due to the erythrocyte enzyme butyrylcholine esterase (pseudocholinesterase, BCHE). BCHE hydrolyzes acetylsalicylate (ASA-), producing acetate and salicylate (Rainsford et al, 1980; Costello & Green, 1983).
Inputs: H2O + ASA-
Outputs: ST + acetate + H+
Compartment: extracellular region
Enzyme or catalyst: BCHE, hydrolase activity, acting on ester bonds (EC 3.1)
References, PMID: 6777177, 6838677
Next: step 11, step 26

Step 9. ASA- acetylates ALB
Acetylsalicylate (ASA-) acetylates several lysine residues on albumin, which subsequently release their acetate over a long time span. This pseudo-esterase activity contributes to overall aspirin esterase activity in blood plasma (Hawkins et al, 1969; Liyasova et al, 2010).
Inputs: ALB + 2 ASA-
Outputs: ST + acetyl-ALB
Compartment: extracellular region
Where:
  acetyl-ALB: with N6-acetyl-L-lysine at 223, N6-acetyl-L-lysine at 543
References, PMID: 5773090, 19836360
Next: step 26

Step 10. ST translocates from cytosol to extracellular region
It is not known how salicylate (ST) localizes out of gastrointestinal cells. In particular, the ABCB1 efflux pump does not transport ASA- (Singh et al, 2020).
Inputs: ST (GI cell) [cytosol]
Outputs: ST [extracellular region]
References, PMID: 32302241
Next: step 11, step 26

Step 11. SLC22A7 transports ASA-,ST into liver cells
SLC22A7 is a sodium-independent multispecific organic anion transporter, expressed in liver and kidney, that also has acetylsalicylate (ASA-) and salicylate (ST) as substrate (Sekine et al, 1998; Sun et al, 2001). Uptake of ASA- by rat hepatocytes is slow and caused by an apparently linear process (Iwamoto et al, 1984).
Inputs: ASA-, ST [extracellular region]
Outputs: ASA-, ST (hepatocyte) [cytosol]
Enzyme or catalyst: OAT2 (SLC22A7) [plasma membrane], secondary active transmembrane transporter activity
Where:
  ASA-, ST = any of ST, ASA-
  ASA-, ST (hepatocyte) = any of ST (hepatocyte), ASA- (hepatocyte)
  ST (hepatocyte) = salicylate
  ASA- (hepatocyte) = acetylsalicylate
References, PMID: 6487359, 9650585, 11327718
Next: step 25, step 12
Leads on, in another pathway, to: ASA- acetylates PTGS1; ASA- acetylates PTGS2

Step 12. ASA-,ST diffuse into the ER lumen
Acetylsalicylate (ASA-) and salicylate (ST) diffuse into the ER lumen of hepatic cells. While several reactions and processes are compartmentalized in the ER lumen most small molecules can diffuse through the ER membrane (Csala et al, 2006).
Inputs: ASA-, ST (hepatocyte) [cytosol]
Outputs: ASA-, ST (hepatocyte) [endoplasmic reticulum lumen]
References, PMID: 16580671
Next: step 25, step 22, step 19, step 13, step 14, step 20, step 21

Step 13. CES1,CES2 hydrolyze ASA- to ST
CES1 and CES2 hydrolyze acetylsalicylate (ASA-) in hepatic cells. Although ASA- is also hydrolyzed to salicylate (ST) without enzymatic assistance, this process is rather slow (Rowland et al, 1972; Dressman et al, 2012). In gastrointestinal mucosa cells the predominant esterase is carboxylesterase 2 (CES2) (Imai et al, 2006), and in liver it has significant activity. In liver the main aspirin esterase is CES1, with minor presence of CES2 (Inoue et al, 1980; Imai et al, 2006; Schwer et al, 1997). Both enzymes hydrolyze ASA-, producing acetate and ST (Tang et al, 2006; Imai, 2006; Lian et al, 2017).
Inputs: ASA- (hepatocyte) + H2O
Outputs: ST (hepatocyte) + acetate + H+
Compartment: endoplasmic reticulum lumen
Enzyme or catalyst: CES1 trimer, CES2, carboxylic ester hydrolase activity (EC 3.1.1.1)
Where:
  CES1 trimer, CES2 = any of CES1 trimer, CES2
  CES1 trimer = complex of 3 CES1
References, PMID: 7206363, 16837570, 16943252, 16858120, 5013373, 28677105, 22674043, 9144407
Next: step 22, step 19, step 14, step 20, step 21

Step 14. CYP2,3 cytochromes hydroxylate ST to 2,5-DHBA
2,5-Dihydroxybenzoate (gentisic acid, 2,5-DHBA) is a minor oxidation product of salicylate (ST). The reaction is catalyzed by several CYP2 and CYP3 cytochromes in the ER of hepatocytes (Grootveld & Halliwell, 1988; Bojic et al, 2015).
Inputs: ST (hepatocyte) + O2
Outputs: 2,5-DHBA + H2O
Compartment: endoplasmic reticulum lumen
Enzyme or catalyst: CYP2,3 cytochromes [endoplasmic reticulum membrane], monooxygenase activity
Where:
  2,5-DHBA = 2,5-dihydroxybenzoate
  CYP2,3 cytochromes = any of CYP2C19, CYP2C8, CYP2C9, CYP2D6, CYP2E1, CYP3A4
References, PMID: 3342084, 25840124
Next: step 23, step 15

Step 15. 2,5-DHBA localizes to mitochondrial matrix
It is not known how 2,5-DHBA translocates to the mitochondrial matrix.
Inputs: 2,5-DHBA [endoplasmic reticulum lumen]
Outputs: 2,5-DHBA [mitochondrial matrix]
References, PMID: 16580671
Next: step 16

Step 16. ACSM2B-like proteins transform 2,5-DHBA to 2,5-DHB-CoA
ACSM2B-like enzymes catalyze the transfer of acyl groups onto CoA (Vessey et al, 1976). This is a necessary step for conjugation of 2,5-DHBA with glycine (Wilson et al., 1978).
Inputs: ATP + CoA + 2,5-DHBA
Outputs: AMP + 2,5-DHB-CoA + PPi
Compartment: mitochondrial matrix
Enzyme or catalyst: ACSM2B-like proteins, CoA-ligase activity
Where:
  CoA = coenzyme A(4-)
  2,5-DHB-CoA = 2,5-dihydroxybenzoyl-CoA
  ACSM2B-like proteins = any of ACSM2B, ACSM2A, ACSM4, ACSM5
References, PMID: 12616642, 10434065, 3705620, 5862532
Next: step 17

Step 17. 2,5-DHBA-CoA forms an amide bond with glycine
GLYAT-like enzymes catalyze the transfer of acyl groups from acyl-CoA onto glycine (Webster et al, 1976). Conjugation of 2,5-DHBA with glycine yields gentisuric acid which is detected after aspirin intake (Wilson et al., 1978).
Inputs: Gly + 2,5-DHB-CoA
Outputs: CoA + gentisuric acid
Compartment: mitochondrial matrix
Enzyme or catalyst: GLYAT-like proteins, glycine N-benzoyltransferase activity (EC 2.3.1.71)
Where:
  Gly = glycine zwitterion
  GLYAT-like proteins = any of GLYAT, GLYATL2, GLYATL1, GLYATL3
References, PMID: 931988, 3705620, 7802672
Next: step 18

Step 18. Glycine conjugates translocates from mitochondrial matrix to cytosol
It is not known how glycine conjugation products translocate out of the mitochondrion.
Inputs: glycine conjugates [mitochondrial matrix]
Outputs: glycine conjugates [cytosol]
Where:
  glycine conjugates = any of gentisuric acid, SUA
  SUA = salicyluric acid
References, PMID: 11581266
Follows, from another pathway: Salicylate-CoA forms an amide bond with glycine
Next: step 24

Step 19. CYP2,3 cytochromes hydroxylate ST to 2,3-DHBA
2,3-Dihydroxybenzoate (2,3-DHBA) is a minor oxidation product of salicylate (ST). The reaction is catalyzed by several CYP2 and CYP3 cytochromes in the ER of hepatocytes (Grootveld & Halliwell, 1988; Bojic et al, 2015)
Inputs: ST (hepatocyte) + O2
Outputs: H2O + 2,3-DHBA
Compartment: endoplasmic reticulum lumen
Enzyme or catalyst: CYP2,3 cytochromes [endoplasmic reticulum membrane], monooxygenase activity
Where:
  2,3-DHBA = 2,3-dihydroxybenzoate
References, PMID: 3342084, 25840124
Next: step 23

Step 20. UGT1A6 glucuronates ST
A side effect of phenolic glucuronidation of salicylate (ST) (resulting in the O-glucuronide) is acyl glucuronation. In particular UGT1A6 glucuronates ST preferentially at the carboxyl group (Hutt et al, 1986; Iyanagi, 2007; Kuehl et al, 2006).
Inputs: ST (hepatocyte) + UDP-GlcA
Outputs: SAAG + UDP
Compartment: endoplasmic reticulum lumen
Enzyme or catalyst: UGT1A6 [endoplasmic reticulum membrane], glucuronosyltransferase activity (EC 2.4.1.17)
Where:
  UDP-GlcA = UDP-alpha-D-glucuronate(3-)
  SAAG = salicylic acyl beta-D-glucuronide (1-)
References, PMID: 3705620, 17482904, 16258079
Next: step 23

Step 21. Hydroxyl radicals oxidize ST to 2,3-DHBA
2,3-Dihydroxybenzoate (2,3-DHBA) can be formed by hydroxyl radicals attacking salicylate (ST) in animal cells (Ingelman-Sundberg et al, 1991). This result could not be confirmed in human liver microsomes using a different setup (Bojic et al, 2015)
Inputs: ST (hepatocyte) + hydroxyl
Outputs: 2,3-DHBA
Compartment: endoplasmic reticulum lumen
References, PMID: 25840124, 2064611
Next: step 23

Step 22. UGTs transfer GlcA from UDP-GlcA to O-centre substrates
Typical O-centred substrates were chosen as examples for these isozymes. Many UDP-glucuronosyltransferases (UGTs) can transfer the glucuronyl moiety (GlcA) from UDP-GlcA to the O-centre functional group of many substrates, including salicylate (ST), to form 4-O-glucuronides (Casarett & Doull 1995, Babu et al. 1996; Kuehl et al, 2006).
Inputs: O-centre functional group substrate + UDP-GlcA
Outputs: O-glucuronide + UDP
Compartment: endoplasmic reticulum lumen
Enzyme or catalyst: UGTs (O-GlcA forming) [endoplasmic reticulum membrane], glucuronosyltransferase activity (EC 2.4.1.17)
Where:
  O-centre functional group substrate = any of paracetamol, DSQ, NHABP, PhOH, ST (hepatocyte)
  DSQ = debrisoquin
  NHABP = N-hydroxy-4-aminobiphenyl
  PhOH = phenol
  O-glucuronide = any of APAP-GlcA, DSQ-OG, N-hydroxy-4-aminobiphenyl O-glucuronide, Phenyl glucuronate, SAPG
  APAP-GlcA = acetaminophen O-beta-D-glucosiduronate
  DSQ-OG = N-hydroxydebrisoquine O-glucuronide
  Phenyl glucuronate = phenol O-(beta-D-glucuronide)
  SAPG = 1-salicylate O-glucuronide(1-)
  UGTs (O-GlcA forming) = any of UGT1A1, UGT1A6, UGT1A3, UGT1A4, UGT1A5, UGT1A7, UGT1A8, UGT1A9, UGT2A1, UGT2A2, UGT2B10, UGT2B11, UGT2B15, UGT2B17, UGT2B28, UGT2B4, UGT2B7, UGT2A3, UGT3A1, UGT3A2
References, PMID: 16258079, 8687483
Follows, from another pathway: SLC35D1 hexamer transports UDP-GlcA, UDP-GlcNAc from cytosol to endoplasmic reticulum lumen; N-hydroxylation of 4-aminobiphenyl
Next: step 23

Step 23. ST metabolites diffuse out of ER lumen
While several reactions and processes are compartmentalized in the ER lumen most small molecules can diffuse through the ER membrane (Csala et al, 2006).
Inputs: ST metabolites [endoplasmic reticulum lumen]
Outputs: ST metabolites [cytosol]
Where:
  ST metabolites = any of 2,3-DHBA, 2,5-DHBA, SAAG, SAPG
References, PMID: 16580671
Next: step 24

Step 24. ABCC2, ABCC3 transport salicylate metabolites out of hepatic cells
ATP-binding cassette sub-family C members 2 and 3 (ABCC2, ABCC3) transport glucuronides out of liver and kidney cells. They also are able to transport organic anions and amino acid conjugates (Cui et al, 1999; Zelcer et al, 2001; Järvinen, 2019).
Inputs: H2O [cytosol] + ATP [cytosol] + salicylate metabolites [cytosol]
Outputs: ADP [cytosol] + salicylate metabolites [extracellular region] + Pi [cytosol]
Enzyme or catalyst: ABCC2, ABCC3 [plasma membrane], ABC-type transporter activity
Where:
  salicylate metabolites = any of gentisuric acid, SUA, 2,3-dihydroxybenzoate, 2,5-dihydroxybenzoate, SAAG, SAPG
  ABCC2, ABCC3 = any of ABCC2, ABCC3
References, PMID: 10220572, 11581266

Step 25. Salicylate localizes to mitochondrial matrix
It is not known how salicylate (ST) translocates to the mitochondrial matrix.
Inputs: ST (hepatocyte) [cytosol]
Outputs: ST [mitochondrial matrix]
References, PMID: 3705620
Leads on, in another pathway, to: Conjugation of salicylate with glycine

Step 26. ALB binds ST
Salicylate binds to multiple sites on serum albumin, but at therapeutic doses only one site seems relevant, for kinetic reason. The exact binding site is unknown. The binding is reversible (Reynolds & Cluff, 1960; Borgå et al, 1976; Shen et al, 1991).
Inputs: ST + ALB
Outputs: salicyl-ALB
Compartment: extracellular region
Where:
  salicyl-ALB: with uncategorized protein modification
References, PMID: 975718, 1783992, 13741103

Genes (44): ABCC2, ABCC3, ACSM2A, ACSM2B, ACSM4, ACSM5, ALB, BCHE, BSG, CES1, CES2, CYP2C19, CYP2C8, CYP2C9, CYP2D6, CYP2E1, CYP3A4, GLYAT, GLYATL1, GLYATL2, GLYATL3, SLC16A1, SLC22A7, SLCO2B1, UGT1A1, UGT1A3, UGT1A4, UGT1A5, UGT1A6, UGT1A7, UGT1A8, UGT1A9, UGT2A1, UGT2A2, UGT2A3, UGT2B10, UGT2B11, UGT2B15, UGT2B17, UGT2B28, UGT2B4, UGT2B7, UGT3A1, UGT3A2

Pathway: Aspirin ADME
Reactome R-HSA-9749641; GO: xenobiotic metabolic process (GO:0006805)

Parent pathway: Drug ADME

In water aspirin (acetylsalicylic acid, ASA) dissolves, dissociating into the acetylsalicylate ion (ASA-). ASA- is an anti-clotting agent and nonsteroidal anti-inflammatory drug (NSAID); the therapeutic effects are mediated through its interaction with PTGS enzymes. On a molar basis ASA- (a) is more potent as an analgesic/anti-inflammatory agent, (b) has greater gastric ulcerogenic activity, and (c) is much more effective as an inhibitor of prostaglandin biosynthesis and platelet aggregation than salicylate (ST) (Flower 1974; Mills et al, 1974; Rainsford 1975; Rainsford 1977).
Acetylsalicylic acid is only slightly soluble in conditions being found in the stomach mucosa, mostly because of unavailability of sufficient amount of solvent. The absorption, as well as the absorbing area, increases in the small intestine. Further increased absorption is achieved by dissolving tablets before ingestion or usage of ASA salts (Dressman et al, 2012). Practically 100% of therapeutic aspirin doses are taken up, mostly by intestinal mucosal cells (Artursson & Karlsson, 1991; Yee 1997).
Only a few percent of ASA- remain unchanged, the rest is hydrolyzed to salicylate (ST). The major route of ST catabolism is conjugation with glycine to form salicyluric acid. This accounts for 20–65% of the products. Conjugation to glucuronides (ester and ether) removes up to 42% of ST. Finally, a minor part also gets hydroxylated by cytochromes (Hutt et al, 1986).
References, PMID: 1980, 4208101, 9210194, 4823623, 602882, 1673839, 3888490, 22674043